Organism: Homo sapiens
Source: CORUM
Cell line: 293T-REx cells
Purification: cosedimentation through density gradient; tandem affinity purification
Reference: PMID 22325352

Subunits (4):
- YAF2 (YY1 associated factor 2): YY1-associated factor 2
- RING1 (ring finger protein 1): E3 ubiquitin-protein ligase RING1
- PCGF2 (polycomb group ring finger 2): Polycomb group RING finger protein 2
- RNF2 (ring finger protein 2): E3 ubiquitin-protein ligase RING2

Complex: PRC1.2b complex
PCGF2 target genes were enriched for Gene Ontology terms such as epithelial cell differentiation and embryonic pattern specification.
Functions: regulation of DNA-templated transcription; PRC1 complex
